2-(N-phenethyl-N-propyl)amino-5-hydroxytetralin
organism not stated, Comparative Toxicogenomics Database, MeSH C041369

Interactions in context:
- 2-(N-phenethyl-N-propyl)amino-5-hydroxytetralin binds to and results in increased activity of DRD2 protein (PMID 8892103)
